# Ras homolog gene family, member H
KEGG ortholog K07873
Symbol: RHOH, TTF

## Pathways
- Leukocyte transendothelial migration (map04670)
- Salmonella infection (map05132)

## Diseases
- Epidermodysplasia verruciformis (H00842)

## Functional classification
- KEGG Orthology (KO) > Brite Hierarchies > Protein families: signaling and cellular processes > GTP-binding proteins
- GTP-binding proteins > Small (monomeric) G-proteins > Rho Family > Rac/Cdc42 [OT]

## Genes in model organisms
- Homo sapiens (human): RHOH
- Mus musculus (house mouse): Rhoh
- Rattus norvegicus (rat): Rhoh
- Danio rerio (zebrafish): rhoh

## References
- Li X et al. The hematopoiesis-specific GTP-binding protein RhoH is GTPase deficient and modulates activities of other Rho GTPases by an inhibitory function. Mol Cell Biol 22:1158-71 (2002) doi:10.1128/MCB.22.4.1158-1171.2002
